Reaction: UDP + Hexyl glucoside + H(+) = UDP-alpha-D-glucose + hexan-1-ol
Mass and charge balanced.

The same reaction in each source database:
- SABIO-RK: UDPglucose + 1-Hexanol = UDP + Hexyl beta-D-glucoside

Names: cyanohydrin beta-glucosyltransferase
EC numbers: 2.4.1.85 (cyanohydrin beta-glucosyltransferase)
Source identifiers: SABIO-RK 13487
MetaNetX MNXR144398
